Caption: Schematic of the Ca2+signaling pathways in astrocytes underlying cerebral blood flow (CBF) regulation. Virtually all transmitter molecules can activate Gq protein-coupled receptors (GPCRs) located on astrocytic plasma membrane. Synaptically released glutamate and GABA diffuse to astrocytes through synaptic spillover (essentially due to the lack of presynaptic reuptake systems), whereas the others diffuse to astrocytes after corelease (neuropeptides) or autocrine (ATP) as well as paracrine (ACh, monoamines) neurotransmission. GPCR-mediated Gqsignaling involves cleavage of the membrane phospholipid phosphatidylinositol 4,5-bisphosphate (PIP2) to inositol 1,4,5-trisphosphate (InsP3; liberated into the cytosol) and diacylglycerol (DAG; remaining bound to the membrane) by PLC. Soluble InsP3 activates InsP3 type-2 receptor (InsP3R2)/Ca2+ channels on the sarco(endo)plasmic reticulum, resulting in increase of cytosolic Ca2+. The latter can also occur independently of InsP3 activation. Perhaps the main route for extracellular Ca2+ entry into astrocytes (see text for other possible options) involves the rise in extracellular K+ during neuronal activity. Most of the neuronally released K+ during action and synaptic potentials is taken up by astrocytes, and this causes membrane depolarization and opening of L-type Ca2+ channels (LCC). Release of Ca2+ from intracellular stores may arise via ryanodine receptors (RyR)/Ca2+ channels, as well. Increased cytosolic Ca2+ stimulate PLA2, which produces arachidonic acid (AA). The same outcome is brought about by Ca2+-independent PLA2 activated by the DAG-mediated PKC pathway. Finally, the signaling cascade leads to the production of vasoactive prostaglandin E2 (PgE2), epoxyeicosatrienoic acids (EETs), and/or 20-HETE by cyclooxygenase (COX) and cytochrome P-450 (CYP). NKA, Na+/K+-activated adenosine triphosphatase.
Paper: Isn't functional neuroimaging all about Ca2+ signaling in astrocytes?. Mauro DiNuzzo. J Neurophysiol. 2015 Sep;114(3):1353-1356. PMC4556851, Fig. 1
Pathway figure: The Ca2+signaling pathways in astrocytes underlying cerebral blood flow (CBF) regulation
